D-cycloserine biosynthesis (BRENDA pathway; reactions matched in BKMS-react)

- beta-pyrazolylalanine synthase (EC 2.5.1.51); O-ureido-L-serine synthase (EC 2.6.99.3): O-acetyl-L-serine + hydroxyurea = O-ureido-L-serine + acetate
   note: natural substrates
   ids: MetaCyc RXN-14458; BRENDA BR50676
- Nomega-hydroxy-L-arginine amidinohydrolase (EC 3.5.3.25): Nomega-hydroxy-L-arginine + H2O = L-ornithine + hydroxyurea
   note: natural substrates
   ids: MetaCyc RXN-14457; BRENDA BR50707
- O-ureido-serine racemase (EC 5.1.1.19): O-ureido-L-serine = O-ureido-D-serine
   note: natural substrates
   ids: MetaCyc RXN-14459; BRENDA BR50722
- O-ureido-D-serine cyclo-ligase (EC 6.3.3.5): O-ureido-D-serine + ATP + H2O = D-cycloserine + CO2 + NH3 + ADP + phosphate
   note: natural substrates
   ids: MetaCyc RXN-14460; BRENDA BR50730
Gene names in square brackets are Swiss-Prot proteins with that EC number.